PRKD3 (protein kinase D3)
Signalling relations curated in SPIKE. Organism: Homo sapiens.

- Member of: PRKC (family)
- Interacts with: VAMP2 [PMID 17196367]